Cholesterol, Dietary (part 2 of 3)
Rattus norvegicus, Comparative Toxicogenomics Database, MeSH D002791

- Lovastatin inhibits the reaction [Cholesterol, Dietary results in increased expression of IL6 protein] (PMID 35734936)
- Particulate Matter inhibits the reaction [alpha-Linolenic Acid inhibits the reaction [[Cholesterol, Dietary co-treated with NG-Nitroarginine Methyl Ester] results in increased expression of IL6 mRNA]] (PMID 29423081)
- Particulate Matter promotes the reaction [[Cholesterol, Dietary co-treated with NG-Nitroarginine Methyl Ester] results in increased expression of IL6 mRNA] (PMID 29423081)
- Particulate Matter promotes the reaction [[Cholesterol, Dietary co-treated with NG-Nitroarginine Methyl Ester] results in increased expression of IL6 protein] (PMID 29423081)
- Rutin inhibits the reaction [Cholesterol, Dietary results in increased expression of IL6 mRNA] (PMID 27239252)
- withaferin A inhibits the reaction [Cholesterol, Dietary results in increased expression of IL6 protein] (PMID 35734936)
- Ozone inhibits the reaction [Cholesterol, Dietary results in increased expression of INS1 protein] (PMID 33524448)
- [Dietary Fats co-treated with Cholesterol, Dietary co-treated with cyanoginosin LR] results in increased expression of KITLG mRNA (PMID 34740672)
- udenafil inhibits the reaction [Cholesterol, Dietary results in decreased expression of KLF5 mRNA] (PMID 17137605)
- [Cholesterol, Dietary co-treated with Dietary Carbohydrates] results in increased expression of LEP protein (PMID 22579924)
- [Ozone co-treated with Cholesterol, Dietary] results in decreased expression of LEP protein (PMID 33524448)
- Plant Preparations inhibits the reaction [Cholesterol, Dietary results in increased expression of LEP protein] (PMID 22579924)
- [Cholesterol, Dietary co-treated with Cholic Acid] results in increased expression of LPL mRNA (PMID 14684380)
- [Cholesterol, Dietary co-treated with Dietary Carbohydrates] results in decreased expression of LPL mRNA (PMID 22579924)
- Plant Preparations inhibits the reaction [Cholesterol, Dietary results in decreased expression of LPL mRNA] (PMID 22579924)
- CPU0213 inhibits the reaction [Cholesterol, Dietary results in increased expression of MMP9 mRNA] (PMID 19505368)
- CPU0213 inhibits the reaction [Cholesterol, Dietary results in increased expression of MMP9 protein] (PMID 19505368)
- Simvastatin inhibits the reaction [Cholesterol, Dietary results in increased expression of MMP9 mRNA] (PMID 19505368)
- Simvastatin inhibits the reaction [Cholesterol, Dietary results in increased expression of MMP9 protein] (PMID 19505368)
- Lovastatin inhibits the reaction [Cholesterol, Dietary results in increased expression of MPO protein] (PMID 35734936)
- withaferin A inhibits the reaction [Cholesterol, Dietary results in increased expression of MPO protein] (PMID 35734936)
- [Dietary Fats co-treated with Cholesterol, Dietary co-treated with cyanoginosin LR] results in increased expression of MSLN mRNA (PMID 34740672)
- udenafil inhibits the reaction [Cholesterol, Dietary results in increased expression of MYH4 mRNA] (PMID 17137605)
- udenafil inhibits the reaction [Cholesterol, Dietary results in increased expression of MYL3 mRNA] (PMID 17137605)
- Cholesterol, Dietary promotes the reaction [Streptozocin results in increased expression of NCF1 protein] (PMID 14871415)
- Gliclazide inhibits the reaction [[Streptozocin co-treated with Cholesterol, Dietary] results in increased expression of NCF1 protein] (PMID 14871415)
- [Streptozocin co-treated with Cholesterol, Dietary] results in increased expression of NCF1 protein (PMID 14871415)
- alpha-Linolenic Acid inhibits the reaction [[Cholesterol, Dietary co-treated with NG-Nitroarginine Methyl Ester] results in increased expression of NOS2 mRNA] (PMID 29423081)
- alpha-Linolenic Acid inhibits the reaction [[Cholesterol, Dietary co-treated with NG-Nitroarginine Methyl Ester] results in increased expression of NOS2 protein] (PMID 29423081)
- alpha-Linolenic Acid inhibits the reaction [Particulate Matter promotes the reaction [[Cholesterol, Dietary co-treated with NG-Nitroarginine Methyl Ester] results in increased expression of NOS2 mRNA]] (PMID 29423081)
- alpha-Linolenic Acid inhibits the reaction [Particulate Matter promotes the reaction [[Cholesterol, Dietary co-treated with NG-Nitroarginine Methyl Ester] results in increased expression of NOS2 protein]] (PMID 29423081)
- [Cholesterol, Dietary co-treated with NG-Nitroarginine Methyl Ester] results in increased expression of NOS2 mRNA (PMID 29423081)
- [Cholesterol, Dietary co-treated with NG-Nitroarginine Methyl Ester] results in increased expression of NOS2 protein (PMID 29423081)
- CPU0213 inhibits the reaction [Cholesterol, Dietary results in increased expression of NOS2 mRNA] (PMID 19505368)
- CPU0213 inhibits the reaction [Cholesterol, Dietary results in increased expression of NOS2 protein] (PMID 19505368)
- Lovastatin inhibits the reaction [Cholesterol, Dietary results in increased expression of NOS2 protein] (PMID 35734936)
- Particulate Matter inhibits the reaction [alpha-Linolenic Acid inhibits the reaction [[Cholesterol, Dietary co-treated with NG-Nitroarginine Methyl Ester] results in increased expression of NOS2 mRNA]] (PMID 29423081)
- Particulate Matter inhibits the reaction [alpha-Linolenic Acid inhibits the reaction [[Cholesterol, Dietary co-treated with NG-Nitroarginine Methyl Ester] results in increased expression of NOS2 protein]] (PMID 29423081)
- Particulate Matter promotes the reaction [[Cholesterol, Dietary co-treated with NG-Nitroarginine Methyl Ester] results in increased expression of NOS2 mRNA] (PMID 29423081)
- Particulate Matter promotes the reaction [[Cholesterol, Dietary co-treated with NG-Nitroarginine Methyl Ester] results in increased expression of NOS2 protein] (PMID 29423081)
- Simvastatin inhibits the reaction [Cholesterol, Dietary results in increased expression of NOS2 mRNA] (PMID 19505368)
- Simvastatin inhibits the reaction [Cholesterol, Dietary results in increased expression of NOS2 protein] (PMID 19505368)
- withaferin A inhibits the reaction [Cholesterol, Dietary results in increased expression of NOS2 protein] (PMID 35734936)
- Cholesterol, Dietary inhibits the reaction [Streptozocin results in increased expression of NOS3 protein] (PMID 14871415)
- [Cholesterol, Dietary co-treated with Cholic Acid] results in increased expression of NR0B2 mRNA (PMID 14684380)
- Cholesterol, Dietary promotes the reaction [Arsenic Trioxide results in decreased expression of NR1H2 protein] (PMID 21851829)
- [Cholesterol, Dietary co-treated with Cholic Acid] results in increased activity of NR1H3 protein (PMID 14684380)
- [Cholesterol, Dietary co-treated with Cholic Acid] results in increased expression of NR1H3 mRNA (PMID 33845646)
- zingerone inhibits the reaction [[Cholesterol, Dietary co-treated with Cholic Acid] results in increased expression of NR1H3 mRNA] (PMID 33845646)
- [Cholesterol, Dietary co-treated with Cholic Acid] results in increased activity of NR1H4 protein (PMID 14684380)
- [Dietary Fats co-treated with Cholesterol, Dietary co-treated with cyanoginosin LR] results in increased expression of NTS mRNA (PMID 34740672)
- udenafil inhibits the reaction [Cholesterol, Dietary results in increased expression of OXA1L mRNA] (PMID 17137605)
- [Dietary Fats co-treated with Cholesterol, Dietary co-treated with cyanoginosin LR] results in increased expression of PDGFD mRNA (PMID 34740672)
- [Dietary Fats co-treated with Cholesterol, Dietary co-treated with cyanoginosin LR] results in increased expression of PDPN mRNA (PMID 34740672)
- Simvastatin inhibits the reaction [Cholesterol, Dietary results in increased expression of PLA2G2A protein] (PMID 19237014)
- udenafil inhibits the reaction [Cholesterol, Dietary results in increased expression of PLP mRNA] (PMID 17137605)
- [Cholesterol, Dietary co-treated with Dietary Carbohydrates] results in decreased expression of PNPLA2 mRNA (PMID 22579924)
- Plant Preparations inhibits the reaction [Cholesterol, Dietary results in decreased expression of PNPLA2 mRNA] (PMID 22579924)
- [Cholesterol, Dietary co-treated with Cholic Acid] results in decreased expression of PPARA mRNA (PMID 33845646)
- zingerone inhibits the reaction [[Cholesterol, Dietary co-treated with Cholic Acid] results in decreased expression of PPARA mRNA] (PMID 33845646)
- oleuropein inhibits the reaction [Cholesterol, Dietary results in increased expression of PPARG protein] (PMID 27019295)
- [cocoa butter co-treated with Cholesterol, Dietary co-treated with Cholates] results in increased expression of PPARGC1A mRNA (PMID 25814186)
- [Dietary Fats co-treated with Cholesterol, Dietary co-treated with cyanoginosin LR] results in increased expression of PROM1 mRNA (PMID 34740672)
- [Dietary Fats co-treated with Cholesterol, Dietary co-treated with cyanoginosin LR] results in increased expression of PTK7 mRNA (PMID 34740672)
- Resveratrol inhibits the reaction [Cholesterol, Dietary results in increased expression of SELP protein] (PMID 21574786)
- [Dietary Fats co-treated with Cholesterol, Dietary co-treated with cyanoginosin LR] results in increased expression of SEMA3A mRNA (PMID 34740672)
- [Dietary Fats co-treated with Cholesterol, Dietary co-treated with cyanoginosin LR] results in decreased expression of SLCO1B2 protein (PMID 34740672)
- Rutin inhibits the reaction [Cholesterol, Dietary results in increased expression of SMAD2 mRNA] (PMID 27239252)
- Rutin inhibits the reaction [Cholesterol, Dietary results in increased expression of SMAD4 mRNA] (PMID 27239252)
- [Dietary Fats co-treated with Cholesterol, Dietary co-treated with cyanoginosin LR] results in increased expression of SNCG mRNA (PMID 34740672)
- [Dietary Fats co-treated with Cholesterol, Dietary] results in decreased expression of SOD1 mRNA (PMID 28734741)
- Donepezil inhibits the reaction [[Dietary Fats co-treated with Cholesterol, Dietary] results in decreased expression of SOD1 mRNA] (PMID 28734741)
- thymoquinone inhibits the reaction [[Dietary Fats co-treated with Cholesterol, Dietary] results in decreased expression of SOD1 mRNA] (PMID 28734741)
- Triolein inhibits the reaction [[Dietary Fats co-treated with Cholesterol, Dietary] results in decreased expression of SOD1 mRNA] (PMID 28734741)
- [Dietary Fats co-treated with Cholesterol, Dietary] results in decreased expression of SOD2 mRNA (PMID 28734741)
- Gliclazide inhibits the reaction [[Streptozocin co-treated with Cholesterol, Dietary] results in decreased expression of SOD2 protein] (PMID 14871415)
- [Streptozocin co-treated with Cholesterol, Dietary] results in decreased expression of SOD2 protein (PMID 14871415)
- thymoquinone inhibits the reaction [[Dietary Fats co-treated with Cholesterol, Dietary] results in decreased expression of SOD2 mRNA] (PMID 28734741)
- Triolein inhibits the reaction [[Dietary Fats co-treated with Cholesterol, Dietary] results in decreased expression of SOD2 mRNA] (PMID 28734741)
- [Dietary Fats co-treated with Cholesterol, Dietary] results in decreased expression of SOD3 mRNA (PMID 28734741)
- Donepezil inhibits the reaction [[Dietary Fats co-treated with Cholesterol, Dietary] results in decreased expression of SOD3 mRNA] (PMID 28734741)
- Probucol inhibits the reaction [[Dietary Fats co-treated with Cholesterol, Dietary] results in decreased expression of SOD3 mRNA] (PMID 28734741)
- Simvastatin inhibits the reaction [[Dietary Fats co-treated with Cholesterol, Dietary] results in decreased expression of SOD3 mRNA] (PMID 28734741)
- thymoquinone inhibits the reaction [[Dietary Fats co-treated with Cholesterol, Dietary] results in decreased expression of SOD3 mRNA] (PMID 28734741)
- [Cholesterol, Dietary co-treated with Cholic Acid] results in increased expression of SREBF1 mRNA (PMID 33845646)
- [Cholesterol, Dietary co-treated with Dietary Carbohydrates] results in increased expression of SREBF1 protein (PMID 22579924)
- [cocoa butter co-treated with Cholesterol, Dietary co-treated with Cholates] results in increased expression of SREBF1 mRNA (PMID 25814186)
- oleuropein inhibits the reaction [Cholesterol, Dietary results in increased expression of SREBF1 protein] (PMID 27019295)
- Plant Preparations inhibits the reaction [Cholesterol, Dietary results in increased expression of SREBF1 protein] (PMID 22579924)
- zingerone inhibits the reaction [[Cholesterol, Dietary co-treated with Cholic Acid] results in increased expression of SREBF1 mRNA] (PMID 33845646)
- [Dietary Fats co-treated with Cholesterol, Dietary co-treated with cyanoginosin LR] results in increased expression of SRPX2 mRNA (PMID 34740672)
- [cocoa butter co-treated with Cholesterol, Dietary co-treated with Cholates] results in increased expression of TGFB1 mRNA (PMID 25814186)
- Rutin inhibits the reaction [Cholesterol, Dietary results in increased expression of TGFB1 mRNA] (PMID 27239252)
- [Dietary Fats co-treated with Cholesterol, Dietary co-treated with cyanoginosin LR] results in increased expression of TGFB3 mRNA (PMID 34740672)
- alpha-Linolenic Acid inhibits the reaction [[Cholesterol, Dietary co-treated with NG-Nitroarginine Methyl Ester] results in increased expression of TNF mRNA] (PMID 29423081)
- alpha-Linolenic Acid inhibits the reaction [[Cholesterol, Dietary co-treated with NG-Nitroarginine Methyl Ester] results in increased expression of TNF protein] (PMID 29423081)
- alpha-Linolenic Acid inhibits the reaction [Particulate Matter promotes the reaction [[Cholesterol, Dietary co-treated with NG-Nitroarginine Methyl Ester] results in increased expression of TNF mRNA]] (PMID 29423081)
- alpha-Linolenic Acid inhibits the reaction [Particulate Matter promotes the reaction [[Cholesterol, Dietary co-treated with NG-Nitroarginine Methyl Ester] results in increased expression of TNF protein]] (PMID 29423081)
- [Cholesterol, Dietary co-treated with NG-Nitroarginine Methyl Ester] results in increased expression of TNF mRNA (PMID 29423081)
- [Cholesterol, Dietary co-treated with NG-Nitroarginine Methyl Ester] results in increased expression of TNF protein (PMID 29423081)
- [cocoa butter co-treated with Cholesterol, Dietary co-treated with Cholates] results in increased expression of TNF mRNA (PMID 25814186)
- Lovastatin inhibits the reaction [Cholesterol, Dietary results in increased expression of TNF protein] (PMID 35734936)
- Particulate Matter inhibits the reaction [alpha-Linolenic Acid inhibits the reaction [[Cholesterol, Dietary co-treated with NG-Nitroarginine Methyl Ester] results in increased expression of TNF protein]] (PMID 29423081)
- Particulate Matter promotes the reaction [[Cholesterol, Dietary co-treated with NG-Nitroarginine Methyl Ester] results in increased expression of TNF mRNA] (PMID 29423081)
- Particulate Matter promotes the reaction [[Cholesterol, Dietary co-treated with NG-Nitroarginine Methyl Ester] results in increased expression of TNF protein] (PMID 29423081)
- withaferin A inhibits the reaction [Cholesterol, Dietary results in increased expression of TNF protein] (PMID 35734936)
- [cocoa butter co-treated with Cholesterol, Dietary co-treated with Cholates] results in increased expression of TNFAIP3 protein (PMID 25814186)
- Resveratrol inhibits the reaction [[cocoa butter co-treated with Cholesterol, Dietary co-treated with Cholates] results in increased expression of TNFAIP3 protein] (PMID 25814186)
- [Cholesterol, Dietary co-treated with Cholic Acid] results in increased expression of TNNI3 protein (PMID 33845646)
- zingerone inhibits the reaction [[Cholesterol, Dietary co-treated with Cholic Acid] results in increased expression of TNNI3 protein] (PMID 33845646)
- Rutin inhibits the reaction [Cholesterol, Dietary results in increased expression of TP53 mRNA] (PMID 27239252)
- alpha-Linolenic Acid inhibits the reaction [[Cholesterol, Dietary co-treated with NG-Nitroarginine Methyl Ester] results in increased expression of VCAM1 mRNA] (PMID 29423081)
- alpha-Linolenic Acid inhibits the reaction [[Cholesterol, Dietary co-treated with NG-Nitroarginine Methyl Ester] results in increased expression of VCAM1 protein] (PMID 29423081)
- alpha-Linolenic Acid inhibits the reaction [Particulate Matter promotes the reaction [[Cholesterol, Dietary co-treated with NG-Nitroarginine Methyl Ester] results in increased expression of VCAM1 mRNA]] (PMID 29423081)
- alpha-Linolenic Acid inhibits the reaction [Particulate Matter promotes the reaction [[Cholesterol, Dietary co-treated with NG-Nitroarginine Methyl Ester] results in increased expression of VCAM1 protein]] (PMID 29423081)
- [Cholesterol, Dietary co-treated with NG-Nitroarginine Methyl Ester] results in increased expression of VCAM1 mRNA (PMID 29423081)
- [Cholesterol, Dietary co-treated with NG-Nitroarginine Methyl Ester] results in increased expression of VCAM1 protein (PMID 29423081)
- Particulate Matter inhibits the reaction [alpha-Linolenic Acid inhibits the reaction [[Cholesterol, Dietary co-treated with NG-Nitroarginine Methyl Ester] results in increased expression of VCAM1 protein]] (PMID 29423081)
- Particulate Matter promotes the reaction [[Cholesterol, Dietary co-treated with NG-Nitroarginine Methyl Ester] results in increased expression of VCAM1 mRNA] (PMID 29423081)
- Particulate Matter promotes the reaction [[Cholesterol, Dietary co-treated with NG-Nitroarginine Methyl Ester] results in increased expression of VCAM1 protein] (PMID 29423081)
- [Dietary Fats co-treated with Cholesterol, Dietary co-treated with cyanoginosin LR] results in decreased expression of VEGFA protein (PMID 34740672)
- [Dietary Fats co-treated with Cholesterol, Dietary co-treated with cyanoginosin LR] results in increased expression of VEGFD mRNA (PMID 34740672)

Effects on cell and tissue processes:
- Piracetam inhibits the reaction [[[Sodium Chloride, Dietary co-treated with Cholesterol, Dietary co-treated with Coconut Oil] affects amyloid-beta metabolic process] which results in increased abundance of amyloid beta-protein (1-42)], in Serum (PMID 28441890)
- Piracetam inhibits the reaction [[[Sodium Chloride, Dietary co-treated with Cholesterol, Dietary co-treated with Coconut Oil] affects amyloid-beta metabolic process] which results in increased abundance of amyloid beta-protein (1-42)], in Brain (PMID 28441890)
- [Rosuvastatin Calcium co-treated with Piracetam] inhibits the reaction [[[Sodium Chloride, Dietary co-treated with Cholesterol, Dietary co-treated with Coconut Oil] affects amyloid-beta metabolic process] which results in increased abundance of amyloid beta-protein (1-42)], in Serum (PMID 28441890)
- [Rosuvastatin Calcium co-treated with Piracetam] inhibits the reaction [[[Sodium Chloride, Dietary co-treated with Cholesterol, Dietary co-treated with Coconut Oil] affects amyloid-beta metabolic process] which results in increased abundance of amyloid beta-protein (1-42)], in Brain (PMID 28441890)
- Rosuvastatin Calcium inhibits the reaction [[[Sodium Chloride, Dietary co-treated with Cholesterol, Dietary co-treated with Coconut Oil] affects amyloid-beta metabolic process] which results in increased abundance of amyloid beta-protein (1-42)], in Serum (PMID 28441890)
- Rosuvastatin Calcium inhibits the reaction [[[Sodium Chloride, Dietary co-treated with Cholesterol, Dietary co-treated with Coconut Oil] affects amyloid-beta metabolic process] which results in increased abundance of amyloid beta-protein (1-42)], in Brain (PMID 28441890)
- [Sodium Chloride, Dietary co-treated with Cholesterol, Dietary co-treated with Coconut Oil] affects amyloid-beta metabolic process, in Serum (PMID 28441890)
- [Sodium Chloride, Dietary co-treated with Cholesterol, Dietary co-treated with Coconut Oil] affects amyloid-beta metabolic process, in Brain (PMID 28441890)
- [[Sodium Chloride, Dietary co-treated with Cholesterol, Dietary co-treated with Coconut Oil] affects amyloid-beta metabolic process] which results in increased abundance of amyloid beta-protein (1-42), in Serum (PMID 28441890)
- [[Sodium Chloride, Dietary co-treated with Cholesterol, Dietary co-treated with Coconut Oil] affects amyloid-beta metabolic process] which results in increased abundance of amyloid beta-protein (1-42), in Brain (PMID 28441890)
- [cocoa butter co-treated with Cholesterol, Dietary co-treated with Cholates] results in increased bilirubin transport, in Plasma (PMID 25814186)
- [[cocoa butter co-treated with Cholesterol, Dietary co-treated with Cholates] results in increased bilirubin transport] which results in increased abundance of Bilirubin, in Plasma (PMID 25814186)
- Cholesterol, Dietary results in increased cholesterol biosynthetic process, in Serum (PMID 27019295)
- Cholesterol, Dietary results in increased cholesterol biosynthetic process, in Plasma (PMID 27239252)
- [Dietary Fats co-treated with Cholesterol, Dietary] results in increased cholesterol biosynthetic process, in Serum (PMID 28734741)
- Donepezil inhibits the reaction [[Dietary Fats co-treated with Cholesterol, Dietary] results in increased cholesterol biosynthetic process], in Serum (PMID 28734741)
- oleuropein inhibits the reaction [Cholesterol, Dietary results in increased cholesterol biosynthetic process], in Serum (PMID 27019295)
- Probucol inhibits the reaction [[Dietary Fats co-treated with Cholesterol, Dietary] results in increased cholesterol biosynthetic process], in Serum (PMID 28734741)
- Rutin inhibits the reaction [Cholesterol, Dietary results in increased cholesterol biosynthetic process], in Plasma (PMID 27239252)
- Simvastatin inhibits the reaction [[Dietary Fats co-treated with Cholesterol, Dietary] results in increased cholesterol biosynthetic process], in Serum (PMID 28734741)
- thymoquinone inhibits the reaction [[Dietary Fats co-treated with Cholesterol, Dietary] results in increased cholesterol biosynthetic process], in Serum (PMID 28734741)
- Triolein inhibits the reaction [[Dietary Fats co-treated with Cholesterol, Dietary] results in increased cholesterol biosynthetic process], in Serum (PMID 28734741)
- alpha-Linolenic Acid inhibits the reaction [[Cholesterol, Dietary co-treated with NG-Nitroarginine Methyl Ester] results in decreased cholesterol homeostasis], in Blood (PMID 29423081)
- alpha-Linolenic Acid inhibits the reaction [[[Cholesterol, Dietary co-treated with NG-Nitroarginine Methyl Ester] results in decreased cholesterol homeostasis] which results in increased abundance of Cholesterol], in Blood (PMID 29423081)
- [Cholesterol, Dietary co-treated with NG-Nitroarginine Methyl Ester] results in decreased cholesterol homeostasis, in Blood (PMID 29423081)
- [[Cholesterol, Dietary co-treated with NG-Nitroarginine Methyl Ester] results in decreased cholesterol homeostasis] which results in increased abundance of Cholesterol, in Blood (PMID 29423081)
